A compound

Properties
  Formula: C10H7N3S
  Exact mass: 201.0361
  Mol weight: 201.25

Classification
  Pesticides > Pesticides > Fungicides > Thiazole fungicides

Name of this compound: Thiabendazole
KEGG compound C07131

Comment
  Same as: D00372

Cross-references
  CAS: 148-79-8
  PubChem: 9341
  PDB-CCD: TMG[PDBj]
